Enriched integrin signaling pathway in non-type subtype of bladder carcinoma cell lines
Phosphoproteomic Profiling Identifies Aberrant Activation of Integrin Signaling in Aggressive Non-Type Bladder Carcinoma. Barnali Deb, et al. J Clin Med. 2019 May;8(5):703. PMC6572125, Figure 5

Schematic diagram of enriched integrin signaling pathway in non-type subtype of bladder carcinoma cell lines. Ingenuity pathway analysis lead to the identification of integrin signaling to be most enriched in the aggressive molecular subtype. The dysregulated proteins, the number of phosphopeptides, and the phosphosites identified are highlighted in the pathway.

Candidate Homo sapiens genes, from OCR of the figure and alias matching: FYN, PXN, VCL, GRB2, TLN1, SRC, PTER, EGFR, GIT1, CRKL, CDC42, PTK2, UNK, ILK, PARVA, PTEN, CRK
